Tetrahydrofolate biosynthesis in Caenorhabditis elegans

Class: Cofactor biosynthesis

Sub-pathway: 5,6,7,8-tetrahydrofolate from 7,8-dihydrofolate
Step 1 of 1: Putative dihydrofolate reductase, gene dhfr-1, UniProt Q93341, EC 1.5.1.3
  (6S)-5,6,7,8-tetrahydrofolate + NADP(+) = 7,8-dihydrofolate + NADPH + H(+) [RHEA:15009]
  Function: Key enzyme in folate metabolism. Catalyzes an essential reaction for de novo glycine and purine synthesis, and for DNA precursor synthesis (By similarity).
